Slc41a2 (MGI:MGI:2442940)
GO-CAM causal activity model. Organism: Mus musculus.

Annotated activities:
- Slc41a2 acts causally upstream of or within metal ion transport [direct assay: PMID 15809054]
- Slc41a2 has transmembrane transporter activity [direct assay: PMID 15809054]